A KEGG ortholog group

Pathways
Vasopressin-regulated water reabsorption (map04962)
Bile secretion (map04976)

Diseases
Megaloencephalic leukoencephalopathy with subcortical cysts (H00875)

Functional classification
KEGG Orthology (KO) > Brite Hierarchies > Protein families: signaling and cellular processes > Transporters
Transporters > Other transporters > Aquaporins and small neutral solute transporters > Aquaporins

This ortholog is aquaporin-4.
KEGG ortholog K09866
Symbol: AQP4

Genes in model organisms
Homo sapiens (human): AQP4
Mus musculus (house mouse): Aqp4
Rattus norvegicus (rat): Aqp4
Danio rerio (zebrafish): 101885864, aqp4

Cross-references
GO: 0015250
TC: 1.A.8

References
Yang B et al. cDNA cloning, gene organization, and chromosomal localization of a human mercurial insensitive water channel. Evidence for distinct transcriptional units. J Biol Chem 270:22907-13 (1995) PMID:7559426
Ishibashi K et al. Aquaporin water channels in mammals. Clin Exp Nephrol 13:107-17 (2009) doi:10.1007/s10157-008-0118-6
